MNXR204504: reaction in the MetaNetX namespace

Reaction: UDP (MNXM1102128) + cerivastatin-M1-glucuronide (MNXM1582269) + H(+) (MNXM1) = UDP-alpha-D-glucuronate (MNXM1104890) + cerivastatin-M1 (MNXM1582202)
Mass and charge balanced.

The same reaction in each source database:
- VMH CVM1GLUChc: UDP-D-glucuronate + cerivastatin-M1 => h + UDP + cerivastatin-M1-glucuronide
